lipoate salvage II (MetaCyc pathway; reactions matched in BKMS-react)

- no enzyme assigned: [(R)-lipoyl]adenylate + [glycine cleavage system lipoyl-carrier protein]-L-lysine = [glycine-cleavage complex H protein] N6-[(R)-lipoyl]-L-lysine + AMP + H+
   note: natural substrates, protein
   ids: MetaCyc RXN-13039
- lipoyl amidotransferase (EC 2.3.1.200) [Homo sapiens LIPT1; Mus musculus Lipt1]: [glycine-cleavage complex H protein] N6-[(R)-lipoyl]-L-lysine + [lipoyl-carrier protein]-L-lysine = [lipoyl-carrier protein]-N6-[(R)-lipoyl]-L-lysine + [glycine cleavage system lipoyl-carrier protein]-L-lysine
   note: natural substrates, protein
   ids: MetaCyc RXN-13032
-  (EC 3.5.1.M22): [lipoyl-carrier protein]-N6-[(R)-lipoyl]-L-lysine + H2O = [lipoyl-carrier protein]-L-lysine + (R)-lipoate
   note: natural substrates, protein
   ids: MetaCyc RXN-13031
- lipoate-protein ligase (EC 6.3.1.20) [Saccharomyces cerevisiae S288C AIM22; Escherichia coli K-12 lplA; Bacillus subtilis subsp. subtilis str. 168 lplJ]; no enzyme assigned: ATP + (R)-lipoate = lipoyl-AMP + diphosphate
   note: natural substrates
   ids: KEGG R07770; MetaCyc RXN-8654; BRENDA BR48678
Gene names in square brackets are Swiss-Prot proteins with that EC number.